Caption: Schematic presentation of main plant defense processes in Aspergillus flavus-maize interactions. A. flavus can attack kernels during all the six stages of their development. However, infection in non-injured kernels takes place later in the field, during the dent (R5) developmental stage just prior to physiological maturity (R6) (Marsh and Payne, ). As soon as 4 days after inoculation A. flavus mycelium reaches the aleurone, endosperm and germ tissue (Dolezal et al., ). Transcriptional analysis of the maize—A. flavus pathogen interaction revealed down-regulated (black arrow) starch biosynthesis and up-regulated genes (white arrows) of plant starch hydrolytic enzymes like β-amylase as well as downstream invertases and fructokinase. The produced hexoses flow through the up-regulated shikimate (SM) pathway, the methylerithryole (ME) pathway and toward up-regulated jasmonic acid (JA) and oxylipin biosynthesis, and feed pathogenesis related (PR) protein synthesis, e.g., peroxidases, glutathione S-transferase (GST) or chitinases that were also found up-regulated during infection. Oxylipins up-regulate aflatoxin (AF) biosynthesis and sexual reproduction in A. flavus and down-regulate fungal growth. Up-regulation of the SM pathway leads to the production of antifungal compounds flavonoids, phenylpropanoids, phytoalexins, and up-regulated lignin production in maize. Up-regulated plant hormone JA and abscisic acid (ABA) production is crucial in these defense mechanisms (Dolezal et al., ).
Paper: Secondary metabolites in fungus-plant interactions. Tünde Pusztahelyi, et al. Front Plant Sci. 2015;6:573. PMC4527079, F10
Pathway figure: Main plant defense processes in Aspergillus flavus-maize interactions
